Unique signaling pathway from VEGFR2 toward angiogenesis
VEGFR and Type-V RTK Activation and Signaling. Masabumi Shibuya. Cold Spring Harb Perspect Biol. 2013 Oct;5(10):a009092. PMC3783052, F4

A unique signaling pathway from VEGFR2 toward angiogenesis. The Y1175 site is one of the major autophosphorylation sites on VEGFR2 after stimulation with VEGF. The pY1175-containing motif is the binding and activation site for PLC-γ. It stimulates PKC-Raf-MEK-MAPK and calcium mobilization pathways for EC activation and proliferation.

Possible Homo sapiens genes, matched automatically to the figure's text: MAP2K2, RAF1, MAP2K1, MAPK11, SH2D2A, MAPK14, VWF, MAPK12, KDR, MAPK8, MAPK13, MAPK9, MAPK10, MAPK1, MAPK3
